Chloroethylene (cpd04170) in ModelSEED biochemistry

formula C2H3Cl, charge 0, mass 62.0; SMILES C=CCl; InChIKey BZHJMEDXRYGGRV-UHFFFAOYSA-N

Synonyms: VC; Vinyl chloride; Vinylchlorid; chloroethene; chlorure de vinyle; cloroetileno; cloruro de vinilo; ethylene monochloride

KEGG C06793; MetaCyc VINYL-CHLORIDE; ChEBI 28509

Formed in:
- Cl- + Ethylene => H+ + Chloroethylene (rxn03789, EC 1.97.1.-)
- cis-1,2-Dichloroethene + Donor-H2 <=> H+ + Cl- + Chloroethylene + Acceptor (rxn19450, EC 1.97.1.-)
- H+ + cis-1,2-Dichloroethene + Donor-H2 <=> Cl- + Chloroethylene + Sulfur-Acceptors (rxn56440)
- H+ + Vinylidene chloride + Donor-H2 <=> Cl- + Chloroethylene + Sulfur-Acceptors (rxn56441)
Consumed in:
- Cl- + Chloroethylene => H+ + trans-1,2-Dichloroethene (rxn03793, EC 1.97.1.-)
- Cl- + Chloroethylene => H+ + cis-1,2-Dichloroethene (rxn03794, EC 1.97.1.-)
- Chloroethylene + Donor-H2 <=> H+ + Cl- + Ethylene + Acceptor (rxn27439, EC 1.21.99.M2, 1.97.1.-)
- NADH + O2 + H+ + Chloroethylene => H2O + NAD + Chloroethylene oxide (rxn42420, EC 1.14.13.69)
- H+ + Cl- + Chloroethylene + Acceptor <=> trans-1,2-Dichloroethene + Donor-H2 (rxn44576)
- H+ + Cl- + Chloroethylene + Acceptor <=> Vinylidene chloride + Donor-H2 (rxn46364)
- H+ + Chloroethylene + Donor-H2 <=> Cl- + Ethylene + Sulfur-Acceptors (rxn56442)